One subsystem of iCHOv1, a genome-scale metabolic model of Cricetulus griseus: 244 reactions and 60 genes.

- H+ + NADPH + (13E)-11alpha-Hydroxy-9,15-dioxoprost-13-enoate -> NADP+ + Prostaglandin E1 in the cytosol. Carbonyl reductase [NADPH] 1 (EC 1.1.1.197), encoded by Chcr2 or 103163344 or LOC100752270 or Chcr1.
- Prostaglandin E1 <-> Prostaglandin A1(1-) + H2O in the cytosol. RE3568, no gene assigned.
- Prostaglandin A1(1-) <-> Prostaglandin C1(1-) in the cytosol. RE3556 (EC 5.3.3.9), no gene assigned.
- Prostaglandin C1(1-) <-> Prostaglandin-b1 in the cytosol. Prostaglandin-A1 Delta-Isomerase, no gene assigned.
- Prostaglandin A1(1-) + Reduced glutathione <-> S-(PGA1)-glutathione in the cytosol. RE3557, no gene assigned.
- Prostaglandin H1 <-> Prostaglandin E1 in the cytosol. Prostaglandin-E Synthase, no gene assigned.
- H2O + Leukotriene C4 ER <-> Glycine + Leukotriene F4 cytosol in the cytosol. Leukotriene C4 carboxypeptidase, no gene assigned.
- H2O + Leukotriene D4 ER <-> Glycine + Leukotriene E4 cytosol in the cytosol. Leukotriene D4 dipeptidase (EC 3.4.14.6), no gene assigned.
- L-Glutamate + Leukotriene E4 cytosol <-> H2O + Leukotriene F4 cytosol in the cytosol. Gamma-glutamyltransferase (EC 2.3.2.-), no gene assigned.
- Acetyl-CoA + Leukotriene E4 cytosol <-> N-acetyl-leukotriene E4 + CoA + H+ in the cytosol. RE2360, no gene assigned.
- Reduced glutathione + Leukotriene A4 cytosol -> Leukotriene C4 ER in the endoplasmic reticulum. Leukotriene C4 synthase (EC 4.4.1.20), encoded by Mgst2 or Mgst3 or Mgst1.
- H2O + Leukotriene C4 ER <-> L-Glutamate + Leukotriene D4 ER in the endoplasmic reticulum. Gamma-glutamyltransferase 5 (EC 3.4.19.14), encoded by Ggt5.
- Arachidonic acid + H+ + NADPH + O2 -> 12 hydroxy arachidonic acid + H2O + NADP+ in the endoplasmic reticulum. Cytochrome P450 4B1, encoded by (LOC100769255 and Por) or (LOC100754177 and Por).
- Arachidonic acid + H+ + NADPH + O2 -> H2O + NADP+ + W-hydroxyl arachidonic acid in the endoplasmic reticulum. Cytochrome p450 4F12/4F2, encoded by (LOC100767149 and Por) or (LOC100774306 and Por) or (LOC100761725 and Por).
- H+ + Leukotriene B4(1-) + NADPH + O2 -> H2O + W-hydroxyl leukotriene B4 + NADP+ in the endoplasmic reticulum. Cytochrome p450 4F12/4F2, encoded by (LOC100761725 and Por) or (LOC100774306 and Por).
- W-hydroxyl leukotriene B4 + NADPH + 1.5 O2 -> 2 H2O + W-carboxy leukotriene B4 + NADP+ in the endoplasmic reticulum. Cytochrome p450 leukotriene B4, no gene assigned.
- 20-oxo-leukotriene B4 + H2O + NAD+ <-> 2 H+ + W-carboxy leukotriene B4 + NADH in the endoplasmic reticulum. Aldehyde Dehydrogenase (NAD+), no gene assigned.
- H2O + H+ + W-carboxy leukotriene B4 <-> 20-trihydroxy-leukotriene-B4 in the endoplasmic reticulum. RE3016, no gene assigned.
- ATP + CoA + W-carboxy leukotriene B4 <-> 20-CoA-20-oxo-leukotriene B4 + AMP + Diphosphate in the endoplasmic reticulum. RE3562, encoded by Acsl6 or Acsl3 or Acsl1 or Acsl4 or Slc27a2 or Acsl5.
- W-hydroxyl leukotriene B4 + NAD+ <-> 20-oxo-leukotriene B4 + H+ + NADH in the endoplasmic reticulum. Alcohol Dehydrogenase, no gene assigned.
- 20-oxo-leukotriene B4 + H2O <-> 20-dihydroxyleukotriene B4 in the endoplasmic reticulum. RE3017, no gene assigned.
- 20-dihydroxyleukotriene B4 + H+ + NADPH + O2 -> 20-trihydroxy-leukotriene-B4 + H2O + NADP+ in the endoplasmic reticulum. Leukotriene-B4 20-Monooxygenase, encoded by (LOC100761725 or LOC100772743 or LOC100774306 or LOC100774306) and Por.
- H+ + W-hydroxyl leukotriene B4 + NADPH + O2 -> 20-dihydroxyleukotriene B4 + H2O + NADP+ in the endoplasmic reticulum. Leukotriene-B4 20-Monooxygenase, encoded by (LOC100761725 or LOC100772743 or LOC100774306 or LOC100774306) and Por.
- Arachidonic acid + H+ + NADPH + O2 -> 18 hydroxy arachidonic acid + H2O + NADP+ in the endoplasmic reticulum. Cytochrome p450 4F8, no gene assigned.
- Arachidonic acid + H+ + NADPH + 2 O2 -> H2O + NADP+ + Prostaglandin H2 in the endoplasmic reticulum. Prostaglandin G/H synthase, encoded by Ptgs2 or Ptgs1.
- Prostaglandin H2 <-> Prostaglandin D2 in the endoplasmic reticulum. Prostaglandin-H2 D-isomerase [Precursor] (EC 5.3.99.2), encoded by Ptgds.
- Prostaglandin D2 <-> Prostaglandin J2 + H2O in the endoplasmic reticulum. RE2079, no gene assigned.
- Prostaglandin J2 <-> Delta12-Prostaglandin J2 in the endoplasmic reticulum. RE3421, no gene assigned.
- Prostaglandin D2 <-> Delta12-Prostaglandin J2 + H2O in the endoplasmic reticulum. RE3524, no gene assigned.
- Delta12-Prostaglandin J2 + Reduced glutathione <-> S-(9-deoxy-delta9,12-PGD2)-glutathione in the endoplasmic reticulum. RE3534, encoded by Mgst2 or Mgst3 or Mgst1.
- Prostaglandin J2 + Reduced glutathione <-> S-(PGJ2)-glutathione in the endoplasmic reticulum. RE3533, encoded by Mgst2 or Mgst3 or Mgst1.
- 2 H+ + Prostaglandin D2 <-> 9-deoxy-delta12-PGD2 + H2O in the endoplasmic reticulum. RE3535, no gene assigned.
- 9-deoxy-delta12-PGD2 + Reduced glutathione <-> S-(9-deoxy-delta12-PGD2)-glutathione in the endoplasmic reticulum. RE3532, encoded by Mgst2 or Mgst3 or Mgst1.
- Prostaglandin H2 <-> Prostaglandin E2 in the endoplasmic reticulum. Prostaglandin E synthase (EC 5.3.99.3), encoded by Ptges or Ptges2.
- Prostaglandin H2 <-> Prostaglandin I2 in the endoplasmic reticulum. Prostaglandin I2 synthase (EC 5.3.99.4), encoded by Ptgis.
- H2O + Prostaglandin I2 <-> 6-oxo-prostaglandin F1alpha in the endoplasmic reticulum. RE2958, no gene assigned.
- Prostaglandin H2 -> Thromboxane A2 in the endoplasmic reticulum. Thromboxane-A synthase (EC 5.3.99.5), encoded by Tbxas1.
- H2O [endoplasmic reticulum] + Thromboxane A2 [endoplasmic reticulum] <-> 11-dehydrothromboxane B2 [cytosol] + 2 H+ [cytosol]. RE3477, no gene assigned.
- Anandamide + H2O <-> Arachidonic acid + Ethanolamine in the cytosol. RE1978, no gene assigned.
- Arachidonic acid + O2 -> 12-Hydroperoxyeicosa-5,8,10,14-tetraenoate in the cytosol. Arachidonate 12-lipoxygenase, encoded by Alox12.
- Arachidonic acid + O2 -> 12R-Hydroperoxyeicosatetraenoate in the cytosol. Arachidonate 12-lipoxygenase R (EC 1.13.11.-), encoded by Alox12b.
- Arachidonic acid + O2 -> 15-Hydroperoxyeicosatetraenoic acid in the cytosol. Arachidonate 15-lipoxygenase (EC 1.13.11.33), encoded by Alox15 or Alox15b.
- 15-Hydroperoxyeicosatetraenoic acid <-> 15(S)-HEPE + H2O in the cytosol. RE3490, no gene assigned.
- Arachidonic acid + O2 -> 5-Hydroperoxy-6-trans-8,11,14-cis-eicosatetraenoate in the cytosol. Arachidonate 5-lipoxygenase (EC 1.13.11.34), encoded by Alox5.
- 5-Hydroperoxy-6-trans-8,11,14-cis-eicosatetraenoate -> H2O + Leukotriene A4 cytosol in the cytosol. Arachidonate 5-lipoxygenase (EC 1.13.11.34), encoded by Alox5.
- H2O + Leukotriene A4 cytosol -> Leukotriene B4(1-) in the cytosol. Leukotriene A-4 hydrolase (EC 3.3.2.6), encoded by Lta4h.
- Leukotriene B4(1-) + NAD+ <-> 12-oxo-leukotriene B4 + H+ + NADH in the cytosol. Carbonyl Reductase (NADPH), encoded by Chcr2 or 103163344 or LOC100752270 or Chcr1.
- 12-oxo-leukotriene B4 + Reduced glutathione <-> 12-oxo-c-LTB3 in the cytosol. RE1818, no gene assigned.
- 12-oxo-c-LTB3 + H+ + NADPH <-> 10,11-dihydro-12R-hydroxy-leukotriene C4 + NADP+ in the cytosol. RE1819, encoded by Chcr2 or 103163344 or LOC100752270 or Chcr1.
- 12-oxo-leukotriene B4 + H+ + NADPH + O2 -> 12-oxo-20-hydroxy-leukotriene B4 + H2O + NADP+ in the cytosol. RE3018, no gene assigned.
- 12-oxo-20-hydroxy-leukotriene B4 + H+ + NADPH + O2 -> 12-oxo-20-dihydroxy-leukotriene B4 + H2O + NADP+ in the cytosol. RE3019, no gene assigned.
- 12-oxo-20-dihydroxy-leukotriene B4 + H+ + NADPH + O2 -> 12-oxo-20-trihydroxy-leukotriene B4 + H2O + NADP+ in the cytosol. RE3020, no gene assigned.
- 12-oxo-20-trihydroxy-leukotriene B4 <-> 12-oxo-20-carboxy-leukotriene B4 + H2O + H+ in the cytosol. RE3022, no gene assigned.
- 12-oxo-20-carboxy-leukotriene B4 + H+ + NADPH <-> 12-oxo-10,11-dihydro-20-COOH-LTB4 + NADP+ in the cytosol. RE3596, encoded by Chcr2 or 103163344 or LOC100752270 or Chcr1.
- 12-oxo-20-dihydroxy-leukotriene B4 <-> 12,20-dioxo-leukotriene B4 + H2O in the cytosol. RE3021, no gene assigned.
- 12-oxo-leukotriene B4 + H+ + NADPH <-> 10,11-dihydro-12-oxo-LTB4 + NADP+ in the cytosol. RE3430, encoded by Chcr2 or 103163344 or LOC100752270 or Chcr1.
- 10,11-dihydro-12-oxo-LTB4 + H+ + NADPH <-> 10,11-dihydro-leukotriene B4 + NADP+ in the cytosol. Carbonyl Reductase (NADPH), encoded by Chcr2 or 103163344 or LOC100752270 or Chcr1.
- 10,11-dihydro-leukotriene B4 <-> 10,11-dihydro-12-epi-leukotriene B4 in the cytosol. RE3431, no gene assigned.
- 10,11-dihydro-12-epi-leukotriene B4 + H+ + NADPH + O2 -> 20-OH-10,11-dihydro-leukotriene B4 + H2O + NADP+ in the cytosol. Leukotriene-B4 20-Monooxygenase, no gene assigned.
- 20-OH-10,11-dihydro-leukotriene B4 + H+ + NADPH + O2 -> 10,11-dihydro-20-dihydroxy-LTB4 + H2O + NADP+ in the cytosol. Leukotriene-B4 20-Monooxygenase, no gene assigned.
- 10,11-dihydro-20-dihydroxy-LTB4 + H+ + NADPH + O2 -> 10,11-dihydro-20-trihydroxy-leukotriene B4 + H2O + NADP+ in the cytosol. Leukotriene-B4 20-Monooxygenase, no gene assigned.
- 10,11-dihydro-20-trihydroxy-leukotriene B4 <-> 20-COOH-10,11-dihydro-LTB4 + H2O + H+ in the cytosol. RE3437, no gene assigned.
- H+ + W-carboxy leukotriene B4 + NADPH <-> 20-COOH-10,11-dihydro-LTB4 + NADP+ in the cytosol. Carbonyl Reductase (NADPH), encoded by Chcr2 or 103163344 or LOC100752270 or Chcr1.
- 10,11-dihydro-leukotriene B4 + ATP + CoA <-> 10,11-dihydro-LTB4-CoA + AMP + Diphosphate in the cytosol. RE3446, encoded by Acsl6.
- Arachidonic acid + H+ + NADPH + 2 O2 -> H2O + NADP+ + Prostaglandin H2 in the cytosol. Prostaglandin G/H synthase, encoded by Ptgs2 or Ptgs1.
- Prostaglandin H2 <-> Prostaglandin D2 in the cytosol. Prostaglandin-H2 D-isomerase [Precursor] (EC 5.3.99.2), encoded by Hpgds.
- Prostaglandin D2 <-> 15-deoxy-PGD2 + H2O in the cytosol. RE3422, no gene assigned.
- Prostaglandin H2 <-> Prostaglandin E2 in the cytosol. Prostaglandin E synthase (EC 5.3.99.3), encoded by Ptges3.
- H+ + NADPH + Prostaglandin E2 -> NADP+ + Prostaglandin F2alpha in the cytosol. Carbonyl reductase [NADPH] 1 (EC 1.1.1.189), encoded by Chcr2 or 103163344 or LOC100752270 or Chcr1.
- Prostaglandin PGE2 1-glyceryl ester + H2O <-> Glycerol + H+ + Prostaglandin E2 in the cytosol. RE2067, no gene assigned.
- Prostaglandin PGE2 3-glyceryl ester + H2O <-> Glycerol + H+ + Prostaglandin E2 in the cytosol. RE2068, no gene assigned.
- Prostaglandin E2 <-> Prostaglandin-b2 + H2O in the cytosol. RE2069, no gene assigned.
- Prostaglandin-c2 <-> Prostaglandin-b2 in the cytosol. Prostaglandin-A1 Delta-Isomerase, no gene assigned.
- Prostaglandin H2 + Oxidized thioredoxin -> Prostaglandin F2alpha + Reduced thioredoxin in the cytosol. Prostaglandin F2alpha synthase, encoded by Prxl2b.
- Prostaglandin H2 <-> Malonic dialdehyde + 12S-HHT + H+ in the cytosol. RE1077, no gene assigned.
- 1-lyso-2-arachidonoyl-phosphatidate + H2O <-> 2-Arachidonoylglycerol + Phosphate in the cytosol. RE2051, encoded by Plpp3 or Plpp1.
- 2-Arachidonoylglycerol + O2 -> 12-hydroperoxyeicosatetraenoate glyceryl ester in the cytosol. RE2050, no gene assigned.
- 1-lyso-2-arachidonoyl-phosphatidate + H2O <-> 2-Arachidonoylglycerol + Phosphate in the golgi apparatus. RE2051, encoded by Plpp3.
- 1-lyso-2-arachidonoyl-phosphatidate + H2O <-> 2-Arachidonoylglycerol + Phosphate in the endoplasmic reticulum. RE2051, no gene assigned.
- 2-Arachidonoylglycerol + O2 -> 12-hydroperoxyeicosatetraenoate glyceryl ester in the endoplasmic reticulum. RE2050, no gene assigned.
- Prostaglandin PGE2 glyceryl ester <-> Prostaglandin PGB2 glyceryl ester + H2O in the cytosol. RE2070, no gene assigned.
- Prostaglandin E2 <-> Prostaglandin A2 + H2O in the mitochondria. RE2078, no gene assigned.
- Prostaglandin A2 + Reduced glutathione <-> S-(PGA2)-glutathione in the mitochondria. RE3554, encoded by LOC100750691 or Gstz1 or Mgst1.
- Prostaglandin J2 <-> 15-deoxy-prostaglandin J2 + H2O in the cytosol. RE2080, no gene assigned.
- Delta12-Prostaglandin J2 <-> 15-deoxy-prostaglandin J2 + H2O in the cytosol. RE3423, no gene assigned.
- Acetyl-CoA + Leukotriene E4 cytosol <-> N-acetyl-leukotriene E4 + CoA + H+ in the nucleus. RE2360, encoded by Naa10.
- Leukotriene B4(1-) + NAD+ <-> 12-oxo-leukotriene B4 + H+ + NADH in the mitochondria. Carbonyl Reductase (NADPH), no gene assigned.
- 12-oxo-leukotriene B4 + Reduced glutathione <-> 12-oxo-c-LTB3 in the mitochondria. RE1818, encoded by LOC100750691 or Gstz1 or Mgst1.
- 12-oxo-c-LTB3 + H+ + NADPH <-> 10,11-dihydro-12R-hydroxy-leukotriene C4 + NADP+ in the mitochondria. RE1819, no gene assigned.
- 12-oxo-leukotriene B4 + H+ + NADH <-> 10,11-dihydro-12-oxo-LTB4 + NAD+ in the mitochondria. RE3430, no gene assigned.
- 10,11-dihydro-12-oxo-LTB4 + H+ + NADPH <-> 10,11-dihydro-12-epi-leukotriene B4 + NADP+ in the mitochondria. Carbonyl Reductase (NADPH), no gene assigned.
- 10,11-dihydro-12-epi-leukotriene B4 + ATP + CoA <-> 10,11-dihydro-LTB4-CoA + AMP + Diphosphate in the mitochondria. RE3446, encoded by Acsl6 or Acsl5 or Acsl3 or Acsl1 or Acsl4.
- 10,11-dihydro-LTB4-CoA + O2 -> 5(S),12(R)-dihydroxy-eicosa-2,8-trans-6,14-cis-tetraenoyl-CoA + Hydrogen peroxide in the mitochondria. RE3445, no gene assigned.
- 5(S),12(R)-dihydroxy-eicosa-2,8-trans-6,14-cis-tetraenoyl-CoA + H2O <-> 3(S),5(S),12(R)-trihydroxy-eicosa-8-trans-6,14-cis-trienoyl-CoA in the mitochondria. RE3447, encoded by (Hadhb and Hadha) or Echs1.
- 3(S),5(S),12(R)-trihydroxy-eicosa-8-trans-6,14-cis-trienoyl-CoA + NAD+ <-> 3-oxo-5(S),12(R)-dihydroxy-eicosa-8-trans-6,14-cis-trienoyl-CoA + H+ + NADH in the mitochondria. RE3448, encoded by Hsd17b10.
- 3-oxo-5(S),12(R)-dihydroxy-eicosa-8-trans-6,14-cis-trienoyl-CoA + CoA <-> 3(S),10(R)-OH-octadeca-6-trans-4,12-cis-trienoyl-CoA + Acetyl-CoA in the mitochondria. RE3443, encoded by (Hadhb and Hadha) or Acaa2.
- 3(S),10(R)-OH-octadeca-6-trans-4,12-cis-trienoyl-CoA + H2O <-> 3(S),10(R)-OH-octadeca-6-trans-4,12-cis-trienoate + CoA + H+ in the mitochondria. RE3444, encoded by LOC100772859 or Acot7.
- 3,5-dioxo-12(R)-hydroxy-eicosa-8E,10E,14Z-trienoyl-CoA + CoA <-> 3-oxo-10(R)-hydroxy-octadeca-6E,8E,12Z-trienoyl-CoA + Acetyl-CoA in the mitochondria. RE3336, encoded by (Hadhb and Hadha) or Acaa2.
- 3-oxo-10(R)-hydroxy-octadeca-6E,8E,12Z-trienoyl-CoA + H2O <-> 3-oxo-10(R)-hydroxy-octadeca-6E,8E,12Z-trienoate + CoA + H+ in the mitochondria. RE3339, encoded by LOC100772859 or Acot7.
- 3,5-dioxo-12(S)-hydroxy-eicosa-8E,10E,14Z-trienoyl-CoA + CoA <-> 3-oxo-10(S)-hydroxy-octadeca-6E,8E,12Z-trienoyl-CoA + Acetyl-CoA in the mitochondria. RE3342, encoded by (Hadhb and Hadha) or Acaa2.
- 3-oxo-10(S)-hydroxy-octadeca-6E,8E,12Z-trienoyl-CoA + H2O <-> 3-oxo-10(S)-hydroxy-octadeca-6E,8E,12Z-trienoate + CoA + H+ in the mitochondria. RE3343, encoded by LOC100772859 or Acot7.
- 18,20-dioxo-20-CoA-leukotriene B4 + CoA <-> 18-CoA-18-oxo-dinorleukotriene B4 + Acetyl-CoA in the mitochondria. RE3559, encoded by (Hadhb and Hadha) or Acaa2.
- 18-CoA-18-oxo-dinorleukotriene B4 + H2O <-> Omega-carboxy-trinor-leukotriene B4 + CoA + H+ in the mitochondria. RE3560, encoded by LOC100772859 or Acot7.
- Leukotriene B4(1-) + NAD+ <-> 12-oxo-leukotriene B4 + H+ + NADH in the endoplasmic reticulum. RE3010, no gene assigned.
- 12-oxo-leukotriene B4 + Reduced glutathione <-> 12-oxo-c-LTB3 in the endoplasmic reticulum. RE1818, encoded by Mgst2 or Mgst3 or Mgst1.
- 12-oxo-leukotriene B4 + H+ + NADPH + O2 -> 12-oxo-20-hydroxy-leukotriene B4 + H2O + NADP+ in the endoplasmic reticulum. RE3018, encoded by (LOC100761725 or LOC100772743 or LOC100774306 or LOC100774306) and Por.
- 12-oxo-20-hydroxy-leukotriene B4 + H+ + NADPH + O2 -> 12-oxo-20-dihydroxy-leukotriene B4 + H2O + NADP+ in the endoplasmic reticulum. RE3019, encoded by (LOC100761725 or LOC100772743 or LOC100774306 or LOC100774306) and Por.
- 12-oxo-20-dihydroxy-leukotriene B4 + H+ + NADPH + O2 -> 12-oxo-20-trihydroxy-leukotriene B4 + H2O + NADP+ in the endoplasmic reticulum. RE3020, encoded by (LOC100761725 or LOC100772743 or LOC100774306 or LOC100774306) and Por.
- Leukotriene B4(1-) + NAD+ <-> 12-oxo-leukotriene B4 + H+ + NADH in the peroxisome/glyoxysome. Carbonyl Reductase (NADPH), no gene assigned.
- 12-oxo-leukotriene B4 + Reduced glutathione <-> 12-oxo-c-LTB3 in the peroxisome/glyoxysome. RE1818, encoded by LOC100750691 or Mgst1.
- 12-oxo-c-LTB3 + H+ + NADPH <-> 10,11-dihydro-12R-hydroxy-leukotriene C4 + NADP+ in the peroxisome/glyoxysome. RE1819, no gene assigned.
- 12-oxo-leukotriene B4 + H+ + NADH <-> 10,11-dihydro-12-oxo-LTB4 + NAD+ in the peroxisome/glyoxysome. RE3430, no gene assigned.
- 10,11-dihydro-12-oxo-LTB4 + H+ + NADPH <-> 10,11-dihydro-12-epi-leukotriene B4 + NADP+ in the peroxisome/glyoxysome. Carbonyl Reductase (NADPH), no gene assigned.
- 10,11-dihydro-12-epi-leukotriene B4 + ATP + CoA <-> 10,11-dihydro-LTB4-CoA + AMP + Diphosphate in the peroxisome/glyoxysome. RE3446, encoded by Acsl6 or Acsl3 or Acsl1 or Acsl4 or Slc27a2 or Acsl5.
- 10,11-dihydro-LTB4-CoA + O2 -> 5(S),12(R)-dihydroxy-eicosa-2,8-trans-6,14-cis-tetraenoyl-CoA + Hydrogen peroxide in the peroxisome/glyoxysome. RE3445, encoded by Acox1.
- 5(S),12(R)-dihydroxy-eicosa-2,8-trans-6,14-cis-tetraenoyl-CoA + H2O <-> 3(S),5(S),12(R)-trihydroxy-eicosa-8-trans-6,14-cis-trienoyl-CoA in the peroxisome/glyoxysome. RE3447, encoded by Ehhadh.
- 3(S),5(S),12(R)-trihydroxy-eicosa-8-trans-6,14-cis-trienoyl-CoA + NAD+ <-> 3-oxo-5(S),12(R)-dihydroxy-eicosa-8-trans-6,14-cis-trienoyl-CoA + H+ + NADH in the peroxisome/glyoxysome. RE3448, encoded by Ehhadh or Hsd17b4.
- 3-oxo-5(S),12(R)-dihydroxy-eicosa-8-trans-6,14-cis-trienoyl-CoA + CoA <-> 3(S),10(R)-OH-octadeca-6-trans-4,12-cis-trienoyl-CoA + Acetyl-CoA in the peroxisome/glyoxysome. RE3443, encoded by LOC100754813 or LOC100753943.
- 3(S),10(R)-OH-octadeca-6-trans-4,12-cis-trienoyl-CoA + H2O <-> 3(S),10(R)-OH-octadeca-6-trans-4,12-cis-trienoate + CoA + H+ in the peroxisome/glyoxysome. RE3444, encoded by LOC100761464 or LOC100773433 or Baat.
- 3,5-dioxo-12(R)-hydroxy-eicosa-8E,10E,14Z-trienoyl-CoA + CoA <-> 3-oxo-10(R)-hydroxy-octadeca-6E,8E,12Z-trienoyl-CoA + Acetyl-CoA in the peroxisome/glyoxysome. RE3336, encoded by LOC100754813 or LOC100753943.
- 3-oxo-10(R)-hydroxy-octadeca-6E,8E,12Z-trienoyl-CoA + H2O <-> 3-oxo-10(R)-hydroxy-octadeca-6E,8E,12Z-trienoate + CoA + H+ in the peroxisome/glyoxysome. RE3339, encoded by LOC100761464 or LOC100773433 or Baat.
- 3,5-dioxo-12(S)-hydroxy-eicosa-8E,10E,14Z-trienoyl-CoA + CoA <-> 3-oxo-10(S)-hydroxy-octadeca-6E,8E,12Z-trienoyl-CoA + Acetyl-CoA in the peroxisome/glyoxysome. RE3342, encoded by LOC100754813 or LOC100753943.
- 3-oxo-10(S)-hydroxy-octadeca-6E,8E,12Z-trienoyl-CoA + H2O <-> 3-oxo-10(S)-hydroxy-octadeca-6E,8E,12Z-trienoate + CoA + H+ in the peroxisome/glyoxysome. RE3343, encoded by LOC100761464 or LOC100773433 or Baat.
- 18,20-dioxo-20-CoA-leukotriene B4 + CoA <-> 18-CoA-18-oxo-dinorleukotriene B4 + Acetyl-CoA in the peroxisome/glyoxysome. RE3559, encoded by LOC100754813 or LOC100753943.
- 18-CoA-18-oxo-dinorleukotriene B4 + H2O <-> Omega-carboxy-trinor-leukotriene B4 + CoA + H+ in the peroxisome/glyoxysome. RE3560, encoded by LOC100761464 or LOC100773433 or Baat.
- CoA-20-COOH-18-oxo-LTE4 + CoA <-> CoA-omega-COOH-dinor-LTE4 + Acetyl-CoA in the peroxisome/glyoxysome. RE3575, encoded by LOC100754813 or LOC100753943.
- CoA-omega-COOH-dinor-LTE4 + H2O <-> 18-carboxy-dinor-LTE4 + CoA + H+ in the peroxisome/glyoxysome. RE3574, encoded by LOC100761464 or LOC100773433 or Baat.
- CoA-omega-COOH-dinor-LTE4 + O2 -> CoA-18-COOH-16E-dinor-LTE5 + Hydrogen peroxide in the peroxisome/glyoxysome. RE3580, encoded by Acox1.
- CoA-18-COOH-16E-dinor-LTE5 + H+ + NADPH <-> CoA-18-COOH-15E-dinor-LTE4 + NADP+ in the peroxisome/glyoxysome. RE3581, encoded by Decr2.
- W-hydroxyl leukotriene B4 + NAD+ <-> 20-oxo-leukotriene B4 + H+ + NADH in the mitochondria. Alcohol Dehydrogenase, no gene assigned.
- 20-oxo-leukotriene B4 + H2O + NAD+ <-> 2 H+ + W-carboxy leukotriene B4 + NADH in the mitochondria. Aldehyde Dehydrogenase (NAD+), no gene assigned.
- ATP + CoA + W-carboxy leukotriene B4 <-> 20-CoA-20-oxo-leukotriene B4 + AMP + Diphosphate in the mitochondria. RE3562, encoded by Acsl6 or Acsl5 or Acsl3 or Acsl1 or Acsl4.
- 20-CoA-20-oxo-leukotriene B4 + O2 -> 18E-20-oxo-20-CoA-LTB4 + Hydrogen peroxide in the mitochondria. RE3561, no gene assigned.
- 18E-20-oxo-20-CoA-LTB4 + H2O <-> 20-CoA-20-oxo-18R-hydroxyleucotriene B4 in the mitochondria. RE3563, encoded by (Hadhb and Hadha) or Echs1.
- 20-CoA-20-oxo-18R-hydroxyleucotriene B4 + NAD+ <-> 18,20-dioxo-20-CoA-leukotriene B4 + H+ + NADH in the mitochondria. RE3564, encoded by Hsd17b10.
- H+ + W-carboxy leukotriene B4 + NADPH <-> 20-COOH-10,11-dihydro-LTB4 + NADP+ in the mitochondria. Carbonyl Reductase (NADPH), no gene assigned.
- 20-oxo-leukotriene B4 + H2O + NAD+ <-> 2 H+ + W-carboxy leukotriene B4 + NADH in the cytosol. Aldehyde Dehydrogenase (NAD+), no gene assigned.
- ATP + CoA + W-carboxy leukotriene B4 <-> 20-CoA-20-oxo-leukotriene B4 + AMP + Diphosphate in the cytosol. RE3562, encoded by Acsl6.
- H+ + W-hydroxyl leukotriene B4 + NADPH + O2 -> 20-dihydroxyleukotriene B4 + H2O + NADP+ in the cytosol. RE3014, no gene assigned.
- 20-dihydroxyleukotriene B4 + H+ + NADPH + O2 -> 20-trihydroxy-leukotriene-B4 + H2O + NADP+ in the cytosol. RE3015, no gene assigned.
- 6-trans-leukotriene B4 + NADP+ <-> 5-oxo-6-trans-leukotriene B4 + H+ + NADPH in the cytosol. Carbonyl Reductase (NADPH), encoded by Chcr2 or 103163344 or LOC100752270 or Chcr1.
- 6E-12-epi-leukotriene B4 + NADP+ <-> 5-oxo-6E-12-epi-leukotriene B4 + H+ + NADPH in the mitochondria. RE3307, no gene assigned.
- 5-oxo-6E-12-epi-leukotriene B4 + H+ + NADPH <-> 6,7-dihydro-5-oxo-12-epi-leukotriene B + NADP+ in the mitochondria. RE3308, no gene assigned.
- 6,7-dihydro-5-oxo-12-epi-leukotriene B + ATP + CoA <-> 5-oxo-12(R)-hydroxy-eicosa-8E,10E,14Z-trienoyl-CoA + AMP + Diphosphate in the mitochondria. RE3335, encoded by Acsl6 or Acsl5 or Acsl3 or Acsl1 or Acsl4.
- 5-oxo-12(R)-hydroxy-eicosa-8E,10E,14Z-trienoyl-CoA + O2 -> 5-oxo-12(R)-hydroxy-eicosa-2E,8E,10E,14Z-tetraenoyl-CoA + Hydrogen peroxide in the mitochondria. RE3334, no gene assigned.
- 5-oxo-12(R)-hydroxy-eicosa-2E,8E,10E,14Z-tetraenoyl-CoA + H2O <-> 3(S),12(R)-dihydroxy-5-oxo-eicosa-8E,10E,14Z-trienoyl-CoA in the mitochondria. RE3337, encoded by (Hadhb and Hadha) or Echs1.
- 3(S),12(R)-dihydroxy-5-oxo-eicosa-8E,10E,14Z-trienoyl-CoA + NAD+ <-> 3,5-dioxo-12(R)-hydroxy-eicosa-8E,10E,14Z-trienoyl-CoA + H+ + NADH in the mitochondria. RE3338, encoded by Hsd17b10.
- 6,7-dihydro-5-oxo-12-epi-leukotriene B + ATP + CoA <-> 5-oxo-12(S)-hydroxy-eicosa-8E,10E,14Z-trienoyl-CoA + AMP + Diphosphate in the mitochondria. RE3345, encoded by Acsl6 or Acsl5 or Acsl3 or Acsl1 or Acsl4.
- 5-oxo-12(S)-hydroxy-eicosa-8E,10E,14Z-trienoyl-CoA + O2 -> 5-oxo-12(S)-hydroxy-eicosa-2E,8E,10E,14Z-tetraenoyl-CoA + Hydrogen peroxide in the mitochondria. RE3341, no gene assigned.
- 5-oxo-12(S)-hydroxy-eicosa-2E,8E,10E,14Z-tetraenoyl-CoA + H2O <-> 3(S),12(S)-dihydroxy-5-oxo-eicosa-8E,10E,14Z-trienoyl-CoA in the mitochondria. RE3344, encoded by (Hadhb and Hadha) or Echs1.
- 3(S),12(S)-dihydroxy-5-oxo-eicosa-8E,10E,14Z-trienoyl-CoA + NAD+ <-> 3,5-dioxo-12(S)-hydroxy-eicosa-8E,10E,14Z-trienoyl-CoA + H+ + NADH in the mitochondria. RE3340, encoded by Hsd17b10.
- 6E-12-epi-leukotriene B4 + NADP+ <-> 5-oxo-6E-12-epi-leukotriene B4 + H+ + NADPH in the peroxisome/glyoxysome. RE3307, no gene assigned.
- 5-oxo-6E-12-epi-leukotriene B4 + H+ + NADPH <-> 6,7-dihydro-5-oxo-12-epi-leukotriene B + NADP+ in the peroxisome/glyoxysome. RE3308, no gene assigned.
- 6,7-dihydro-5-oxo-12-epi-leukotriene B + ATP + CoA <-> 5-oxo-12(R)-hydroxy-eicosa-8E,10E,14Z-trienoyl-CoA + AMP + Diphosphate in the peroxisome/glyoxysome. RE3335, encoded by Acsl6 or Acsl3 or Acsl1 or Acsl4 or Slc27a2 or Acsl5.
- 5-oxo-12(R)-hydroxy-eicosa-8E,10E,14Z-trienoyl-CoA + O2 -> 5-oxo-12(R)-hydroxy-eicosa-2E,8E,10E,14Z-tetraenoyl-CoA + Hydrogen peroxide in the peroxisome/glyoxysome. RE3334, encoded by Acox1.
- 5-oxo-12(R)-hydroxy-eicosa-2E,8E,10E,14Z-tetraenoyl-CoA + H2O <-> 3(S),12(R)-dihydroxy-5-oxo-eicosa-8E,10E,14Z-trienoyl-CoA in the peroxisome/glyoxysome. RE3337, encoded by Ehhadh.
- 3(S),12(R)-dihydroxy-5-oxo-eicosa-8E,10E,14Z-trienoyl-CoA + NAD+ <-> 3,5-dioxo-12(R)-hydroxy-eicosa-8E,10E,14Z-trienoyl-CoA + H+ + NADH in the peroxisome/glyoxysome. RE3338, encoded by Ehhadh or Hsd17b4.
- 6,7-dihydro-5-oxo-12-epi-leukotriene B + ATP + CoA <-> 5-oxo-12(S)-hydroxy-eicosa-8E,10E,14Z-trienoyl-CoA + AMP + Diphosphate in the peroxisome/glyoxysome. RE3345, encoded by Acsl6 or Acsl3 or Acsl1 or Acsl4 or Slc27a2 or Acsl5.
- 5-oxo-12(S)-hydroxy-eicosa-8E,10E,14Z-trienoyl-CoA + O2 -> 5-oxo-12(S)-hydroxy-eicosa-2E,8E,10E,14Z-tetraenoyl-CoA + Hydrogen peroxide in the peroxisome/glyoxysome. RE3341, encoded by Acox1.
- 5-oxo-12(S)-hydroxy-eicosa-2E,8E,10E,14Z-tetraenoyl-CoA + H2O <-> 3(S),12(S)-dihydroxy-5-oxo-eicosa-8E,10E,14Z-trienoyl-CoA in the peroxisome/glyoxysome. RE3344, encoded by Ehhadh.
- 3(S),12(S)-dihydroxy-5-oxo-eicosa-8E,10E,14Z-trienoyl-CoA + NAD+ <-> 3,5-dioxo-12(S)-hydroxy-eicosa-8E,10E,14Z-trienoyl-CoA + H+ + NADH in the peroxisome/glyoxysome. RE3340, encoded by Ehhadh or Hsd17b4.
- 5-oxo-6E-12-epi-leukotriene B4 + H+ + NADPH <-> 6,7-dihydro-5-oxo-12-epi-leukotriene B + NADP+ in the cytosol. RE3308, no gene assigned.
- 6,7-dihydro-5-oxo-12-epi-leukotriene B + ATP + CoA <-> 5-oxo-12(S)-hydroxy-eicosa-8E,10E,14Z-trienoyl-CoA + AMP + Diphosphate in the cytosol. RE3345, encoded by Acsl6.
- 5-oxo-6E-12-epi-leukotriene B4 + H+ + NADPH <-> 6,7-dihydro-5-oxo-12-epi-leukotriene B + NADP+ in the endoplasmic reticulum. RE3308, no gene assigned.
- 6,7-dihydro-5-oxo-12-epi-leukotriene B + ATP + CoA <-> 5-oxo-12(R)-hydroxy-eicosa-8E,10E,14Z-trienoyl-CoA + AMP + Diphosphate in the endoplasmic reticulum. RE3335, encoded by Acsl6 or Acsl3 or Acsl1 or Acsl4 or Slc27a2 or Acsl5.
- 6,7-dihydro-5-oxo-12-epi-leukotriene B + ATP + CoA <-> 5-oxo-12(S)-hydroxy-eicosa-8E,10E,14Z-trienoyl-CoA + AMP + Diphosphate in the endoplasmic reticulum. RE3345, encoded by Acsl6 or Acsl3 or Acsl1 or Acsl4 or Slc27a2 or Acsl5.
- 6,7-dihydro-leukotriene B4 + NADP+ <-> 6,7-dihydro-5-oxo-leukotriene B4 + H+ + NADPH in the cytosol. RE3310, no gene assigned.
- 6,7-dihydro-5-oxo-leukotriene B4 + ATP + CoA <-> 5-oxo-12(R)-hydroxy-eicosa-8E,10E,14Z-trienoyl-CoA + AMP + Diphosphate in the cytosol. RE3335, encoded by Acsl6.
- 6,7-dihydro-leukotriene B4 + NADP+ <-> 6,7-dihydro-5-oxo-leukotriene B4 + H+ + NADPH in the endoplasmic reticulum. RE3310, no gene assigned.
- 3(S),12(R)-dihydroxy-5-oxo-eicosa-8E,10E,14Z-trienoyl-CoA + NAD+ <-> 3,5-dioxo-12(R)-hydroxy-eicosa-8E,10E,14Z-trienoyl-CoA + H+ + NADH in the cytosol. RE3338, encoded by Hsd17b10.
- 3-oxo-10(R)-hydroxy-octadeca-6E,8E,12Z-trienoyl-CoA + H2O <-> 3-oxo-10(R)-hydroxy-octadeca-6E,8E,12Z-trienoate + CoA + H+ in the cytosol. RE3339, encoded by Baat.
- 3(S),12(S)-dihydroxy-5-oxo-eicosa-8E,10E,14Z-trienoyl-CoA + NAD+ <-> 3,5-dioxo-12(S)-hydroxy-eicosa-8E,10E,14Z-trienoyl-CoA + H+ + NADH in the cytosol. RE3340, encoded by Hsd17b10.
- 3-oxo-10(S)-hydroxy-octadeca-6E,8E,12Z-trienoyl-CoA + H2O <-> 3-oxo-10(S)-hydroxy-octadeca-6E,8E,12Z-trienoate + CoA + H+ in the cytosol. RE3343, encoded by Baat.
- Prostaglandin J2 <-> Delta12-Prostaglandin J2 in the mitochondria. RE3421, no gene assigned.
- Delta12-Prostaglandin J2 + Reduced glutathione <-> S-(9-deoxy-delta9,12-PGD2)-glutathione in the mitochondria. RE3534, encoded by LOC100750691 or Gstz1 or Mgst1.
- 5(S),6(S)-epoxy-15(R)-HEPE + H2O <-> 15-epi-lipoxin B5 in the cytosol. RE3500, encoded by Ephx2.
- 5(S),6(S)-epoxy-15(R)-HEPE + H2O <-> 15-epi-lipoxin B5 in the peroxisome/glyoxysome. RE3500, encoded by Ephx2.
- 5(S),6(S)-epoxy-15(R)-HEPE + H2O <-> 15-epi-lipoxin A5 in the cytosol. RE3501, encoded by Ephx2.
- 5(S),6(S)-epoxy-15(R)-HEPE + H2O <-> 15-epi-lipoxin A5 in the peroxisome/glyoxysome. RE3501, encoded by Ephx2.
- 5-HEPE; 5-hydroxyeicosapentaenoate + NADP+ <-> 5-oxo-EPE + H+ + NADPH in the peroxisome/glyoxysome. RE3502, no gene assigned.
- 18R-HEPE + O2 -> 5,6-epoxy,18R-HEPE + H2O in the cytosol. RE3503, no gene assigned.
- 5,6-epoxy,18R-HEPE + H2O <-> 5,12,18R-TriHEPE in the cytosol. RE3499, no gene assigned.
- 18R-HEPE + O2 -> 5,6-epoxy,18R-HEPE + H2O in the nucleus. RE3503, encoded by Alox5.
- 18-CoA-18-oxo-dinorleukotriene B4 + H2O <-> Omega-carboxy-trinor-leukotriene B4 + CoA + H+ in the cytosol. RE3560, encoded by Baat.
- Leukotriene B5 + H+ + NADPH + O2 -> 20-hydroxy-leukotriene B5 + H2O + NADP+ in the endoplasmic reticulum. RE3506, encoded by (LOC100761725 or LOC100772743 or LOC100774306 or LOC100774306) and Por.
- 10,11-dihydro-12-epi-leukotriene B4 + H+ + NADPH + O2 -> 20-OH-10,11-dihydro-leukotriene B4 + H2O + NADP+ in the endoplasmic reticulum. RE3434, no gene assigned.
- 20-OH-10,11-dihydro-leukotriene B4 + H+ + NADPH + O2 -> 10,11-dihydro-20-dihydroxy-LTB4 + H2O + NADP+ in the endoplasmic reticulum. RE3436, no gene assigned.
- 10,11-dihydro-20-dihydroxy-LTB4 + H+ + NADPH + O2 -> 10,11-dihydro-20-trihydroxy-leukotriene B4 + H2O + NADP+ in the endoplasmic reticulum. RE3435, no gene assigned.
- ATP + CoA + W-carboxy leukotriene B4 <-> 20-CoA-20-oxo-leukotriene B4 + AMP + Diphosphate in the peroxisome/glyoxysome. RE3562, encoded by Acsl6 or Acsl3 or Acsl1 or Acsl4 or Slc27a2 or Acsl5.
- 20-CoA-20-oxo-leukotriene B4 + O2 -> 18E-20-oxo-20-CoA-LTB4 + Hydrogen peroxide in the peroxisome/glyoxysome. RE3561, encoded by Acox1.
- 18E-20-oxo-20-CoA-LTB4 + H2O <-> 20-CoA-20-oxo-18R-hydroxyleucotriene B4 in the peroxisome/glyoxysome. RE3563, encoded by Ehhadh.
- 20-CoA-20-oxo-18R-hydroxyleucotriene B4 + NAD+ <-> 18,20-dioxo-20-CoA-leukotriene B4 + H+ + NADH in the peroxisome/glyoxysome. RE3564, encoded by Ehhadh or Hsd17b4.
- 20-CoA-20-oxo-18R-hydroxyleucotriene B4 + NAD+ <-> 18,20-dioxo-20-CoA-leukotriene B4 + H+ + NADH in the cytosol. RE3564, encoded by Hsd17b10.
- Prostaglandin A2 <-> Prostaglandin-c2 in the cytosol. RE3566, no gene assigned.
- 15-hydroperoxyeicosa-8Z,11Z,13E-trienoate + 2 H+ <-> 15-hydroxy-(8Z,11Z,13E)-eicosatrienoate + H2O in the cytosol. RE3570, no gene assigned.
- (8Z,11Z,14Z)-eicosatrienoic acid + 2 O2 -> Prostaglandin G1 in the cytosol. RE3571, no gene assigned.
- (8Z,11Z,14Z)-eicosatrienoic acid + 2 O2 -> Prostaglandin G1 in the endoplasmic reticulum. RE3571, encoded by Ptgs2.
- CoA-20-COOH-18-oxo-LTE4 + H+ + NADH <-> 18(R)-hydroxy-20-oxo-20-CoA-LTE4 + NAD+ in the peroxisome/glyoxysome. RE3572, encoded by Ehhadh or Hsd17b4.
- 18E-20-oxo-20-CoA-LTE4 + H2O <-> 18(R)-hydroxy-20-oxo-20-CoA-LTE4 in the peroxisome/glyoxysome. RE3578, encoded by Ehhadh.
- 16,18-oxo-18-CoA-dinor-LTE4 + H+ + NADH <-> 16(S)-hydroxy-18-oxo-18-CoA-LTE4 + NAD+ in the peroxisome/glyoxysome. RE3573, encoded by Ehhadh or Hsd17b4.
- 16E-18-oxo-18-CoA-dinor-LTE4 + H2O <-> 16(S)-hydroxy-18-oxo-18-CoA-LTE4 in the peroxisome/glyoxysome. RE3583, encoded by Ehhadh.
- 9-deoxy-delta12-PGD2 + Reduced glutathione <-> S-(9-deoxy-delta12-PGD2)-glutathione in the cytosol. RE3532, no gene assigned.
- S-(9-deoxy-delta12-PGD2)-glutathione + H+ + NADPH <-> S-(11-hydroxy-9-deoxy-delta12-PGD2)-glutathione + NADP+ in the cytosol. RE3537, no gene assigned.
- 9-deoxy-delta12-PGD2 + Reduced glutathione <-> S-(9-deoxy-delta12-PGD2)-glutathione in the mitochondria. RE3532, encoded by LOC100750691 or Gstz1 or Mgst1.
- 13E-tetranor-16-oxo-16-CoA-LTE4 + H2O <-> 13E-tetranor-16-carboxy-LTE4 + CoA + H+ in the peroxisome/glyoxysome. RE3586, encoded by LOC100761464 or LOC100773433 or Baat.
- 12-oxo-20-carboxy-leukotriene B4 + H+ + NADPH <-> 12-oxo-10,11-dihydro-20-COOH-LTB4 + NADP+ in the mitochondria. RE3596, no gene assigned.
- 12-oxo-20-carboxy-leukotriene B4 + H+ + NADPH <-> 12-oxo-10,11-dihydro-20-COOH-LTB4 + NADP+ in the peroxisome/glyoxysome. RE3596, no gene assigned.
- Prostaglandin J2 + Reduced glutathione <-> S-(PGJ2)-glutathione in the cytosol. RE3533, no gene assigned.
- Prostaglandin J2 + Reduced glutathione <-> S-(PGJ2)-glutathione in the mitochondria. RE3533, encoded by LOC100750691 or Gstz1 or Mgst1.
- H+ + W-carboxy leukotriene B4 + NADPH <-> 20-COOH-10,11-dihydro-LTB4 + NADP+ in the peroxisome/glyoxysome. Carbonyl Reductase (NADPH), no gene assigned.
- Delta12-Prostaglandin J2 + Reduced glutathione <-> S-(9-deoxy-delta9,12-PGD2)-glutathione in the cytosol. RE3534, no gene assigned.
- S-(9-deoxy-delta9,12-PGD2)-glutathione + H+ + NADPH <-> S-(11-OH-9-deoxy-delta9,12-PGD2)-glutathione + NADP+ in the cytosol. RE3536, no gene assigned.
- H+ + Leukotriene E4 cytosol + NADPH + O2 -> 20-hydroxy-leukotriene E4(1-) + H2O + NADP+ in the peroxisome/glyoxysome. RE3550, no gene assigned.
- 20-hydroxy-leukotriene E4(1-) + NAD+ <-> 20-oxo-leukotriene E4 + H+ + NADH in the peroxisome/glyoxysome. RE3551, no gene assigned.
- 20-oxo-leukotriene E4 + H2O + NAD+ <-> 20-COOH-leukotriene E4 + 2 H+ + NADH in the peroxisome/glyoxysome. RE3552, no gene assigned.
- 20-COOH-leukotriene E4 + ATP + CoA <-> CoA-20-COOH-LTE4 + AMP + Diphosphate in the peroxisome/glyoxysome. RE3577, encoded by Acsl6 or Acsl3 or Acsl1 or Acsl4 or Slc27a2 or Acsl5.
- CoA-20-COOH-LTE4 + O2 -> 18E-20-oxo-20-CoA-LTE4 + Hydrogen peroxide in the peroxisome/glyoxysome. RE3576, encoded by Acox1.
- Prostaglandin A2 + Reduced glutathione <-> S-(PGA2)-glutathione in the cytosol. RE3554, no gene assigned.
- Prostaglandin A2 + Reduced glutathione <-> S-(PGA2)-glutathione in the endoplasmic reticulum. RE3554, encoded by Mgst2 or Mgst3 or Mgst1.
- Prostaglandin A1(1-) + Reduced glutathione <-> S-(PGA1)-glutathione in the mitochondria. RE3557, encoded by LOC100750691 or Gstz1 or Mgst1.
- Prostaglandin A1(1-) + Reduced glutathione <-> S-(PGA1)-glutathione in the endoplasmic reticulum. RE3557, encoded by Mgst2 or Mgst3 or Mgst1.
- 3(S),10(R)-OH-octadeca-6-trans-4,12-cis-trienoyl-CoA + H2O <-> 3(S),10(R)-OH-octadeca-6-trans-4,12-cis-trienoate + CoA + H+ in the cytosol. RE3444, encoded by Baat.
- 10,11-dihydro-12-epi-leukotriene B4 + ATP + CoA <-> 10,11-dihydro-LTB4-CoA + AMP + Diphosphate in the endoplasmic reticulum. RE3446, encoded by Acsl6 or Acsl3 or Acsl1 or Acsl4 or Slc27a2 or Acsl5.
- 3(S),5(S),12(R)-trihydroxy-eicosa-8-trans-6,14-cis-trienoyl-CoA + NAD+ <-> 3-oxo-5(S),12(R)-dihydroxy-eicosa-8-trans-6,14-cis-trienoyl-CoA + H+ + NADH in the cytosol. RE3448, encoded by Hsd17b10.
- O2 + Timnodonic acid C20:5, n-3 -> 5-hydroperoxy-EPA in the cytosol. Arachidonate 5-Lipoxygenase, no gene assigned.
- 5-hydroperoxy-EPA <-> Leukotriene A5 + H2O in the cytosol. RE3486, no gene assigned.
- Leukotriene A5 + H2O <-> Leukotriene B5 in the cytosol. Leukotriene-A4 Hydrolase, no gene assigned.
- Leukotriene B5 + H+ + NADPH + O2 -> 20-hydroxy-leukotriene B5 + H2O + NADP+ in the cytosol. RE3506, no gene assigned.
- Leukotriene A5 + H2O <-> 5,12-dihydroxy-6E-LTB5 in the cytosol. RE3492, no gene assigned.
- Leukotriene A5 + Reduced glutathione <-> Leukotriene C5 in the cytosol. RE3495, no gene assigned.
- Leukotriene C5 + H2O <-> Leukotriene D5 + L-Glutamate in the cytosol. RE3494, no gene assigned.
- 5-hydroperoxy-EPA + 2 H+ <-> 5-HEPE; 5-hydroxyeicosapentaenoate + H2O in the cytosol. RE3493, no gene assigned.
- 5-HEPE; 5-hydroxyeicosapentaenoate + NADP+ <-> 5-oxo-EPE + H+ + NADPH in the cytosol. RE3502, encoded by Chcr2 or 103163344 or LOC100752270 or Chcr1.
- O2 + Timnodonic acid C20:5, n-3 -> 5-hydroperoxy-EPA in the nucleus. RE3485, encoded by Alox5.
- O2 + Timnodonic acid C20:5, n-3 -> 15(R)-hydroperoxy-EPE in the cytosol. Prostaglandin-Endoperoxide Synthase, no gene assigned.
- O2 + Timnodonic acid C20:5, n-3 -> 15(R)-hydroperoxy-EPE in the nucleus. RE3488, encoded by Ptgs2.
- O2 + Timnodonic acid C20:5, n-3 -> 15(R)-hydroperoxy-EPE in the endoplasmic reticulum. Prostaglandin-Endoperoxide Synthase, encoded by Ptgs2.
- O2 + Timnodonic acid C20:5, n-3 -> 15(R)-hydroperoxy-EPE in the peroxisome/glyoxysome. RE3488, no gene assigned.
- PGH3 <-> Prostaglandin E3 in the cytosol. Prostaglandin-E Synthase, no gene assigned.
- PGH3 <-> Prostaglandin E3 in the nucleus. RE3496, no gene assigned.
- 15(R)-HEPE + O2 -> 5(S),6(S)-epoxy-15(R)-HEPE + H2O in the nucleus. RE3498, encoded by Alox5.
- 15(R)-HEPE + O2 -> 5(S),6(S)-epoxy-15(R)-HEPE + H2O in the endoplasmic reticulum. RE3498, no gene assigned.
- 5(S),6(S)-epoxy-15(R)-HEPE + H2O <-> 15-epi-lipoxin B5 in the endoplasmic reticulum. RE3500, encoded by LOC100758590.
- 5(S),6(S)-epoxy-15(R)-HEPE + H2O <-> 15-epi-lipoxin A5 in the endoplasmic reticulum. RE3501, encoded by LOC100758590.

Genes: Alox12, Alox12b, Alox15, Alox15b, Alox5, Chcr2, 103163344, LOC100752270, Chcr1, Ggt5, Lta4h, Mgst2, Mgst3, Mgst1, LOC100769255, Por, LOC100754177, LOC100767149, LOC100774306, LOC100761725, Hpgds, Ptgds, Ptges3, Ptges, Ptges2, Ptgis, Ptgs2, Ptgs1, Prxl2b, LOC100750691, Gstz1, Plpp3, Plpp1, Naa10, LOC100772743, Acox1, Acsl6, Acsl5, Acsl3, Acsl1, Acsl4, Slc27a2, Hadhb, Hadha, Acaa2, LOC100754813, LOC100753943, Echs1, Ehhadh, Hsd17b10, Hsd17b4, Baat, LOC100772859, Acot7, LOC100761464, LOC100773433, Ephx2, LOC100758590, Decr2, Tbxas1

Subsystem: EICOSANOID METABOLISM